slc22a21 (ZFIN:ZDB-GENE-091118-62)
GO-CAM causal activity model. Organism: Danio rerio.

Annotated activities:
- slc22a21 has amino-acid betaine transmembrane transporter activity [PMID 25746775]
- slc22a21 acts causally upstream of or within amino-acid betaine transport [PMID 25746775]